Arginine metabolism in Acetobacter tropicalis
Subsystem of Ankrah2021 - Genome scale metabolic model of Drosophila gut microbe Acetobacter tropicalis (BioModels MODEL2002040004), a genome-scale metabolic model of Acetobacter tropicalis. It holds 6 reactions and 5 genes.

1. Arginine decarboxylase (ARGDC), EC 4.1.1.19
   L-Arginine + H+ → Agmatine + CO2  (cytoplasm)
   Genes: AtDm6_1872

2. Ornithine Decarboxylase (ORNDC), EC 4.1.1.17
   H+ + Ornithine → CO2 + Putrescine  (cytoplasm)
   Genes: AtDm6_1872 or AtDm6_0322

3. Spermidine synthase (SPMS), EC 2.5.1.16
   S-Adenosylmethioninamine + Putrescine → 5-Methylthioadenosine + H+ + Spermidine  (cytoplasm)
   Genes: AtDm6_2601

4. Methylthioadenosine nucleosidase (MTAN), EC 3.2.2.16, 3.2.2.9
   5-Methylthioadenosine + H2O → 5-Methylthio-D-ribose + Adenine  (cytoplasm)
   Genes: AtDm6_3574

5. Adenosylmethionine decarboxylase (ADMDC), EC 4.1.1.50
   S-Adenosyl-L-methionine + H+ → S-Adenosylmethioninamine + CO2  (cytoplasm)
   Genes: AtDm6_2602

6. Aminopropylcadaverine synthase (APCS), EC 2.5.1.16
   1,5-Diaminopentane + S-Adenosylmethioninamine → 5-Methylthioadenosine + H+ + N-3-aminopropyl-1,5-diaminopentane  (cytoplasm)
   Genes: AtDm6_2601